Reaction: L-alanine (MNXM1105732) + hydrogenselenide (MNXM1368697) + Acceptor (MNXM8975) = a reduced two electron carrier (MNXM36) + L-selenocysteine (MNXM732923)
Not balanced or not checked.
Compounds:
- L-alanine (MNXM1105732; chebi:57972), C3H7NO2, charge 0, SMILES C[C@H]([NH3+])C(=O)[O-]
- hydrogenselenide (MNXM1368697; chebi:29317), HSe, charge -1, SMILES [H][Se-]
- Acceptor (MNXM8975; keggC:C00028)
- a reduced two electron carrier (MNXM36; metacycM:Donor-H2), H4*, charge 0, SMILES [H][*]([H])([H])[H]
- L-selenocysteine (MNXM732923; chebi:57843), C3H7NO2Se, charge 0, SMILES [NH3+][C@@H](C[SeH])C(=O)[O-]

The same reaction in each source database:
- ModelSEED: Selenocysteine + Donor-H2 = L-Alanine + H+ + Selenide + Acceptor

Names: L-selenocysteine selenide-lyase (L-alanine-forming); SELENOCYSTEINE-LYASE-RXN.c; Selenocysteine beta-lyase; Selenocysteine reductase; selenocysteine beta-lyase; selenocysteine lyase; selenocysteine reductase; SELENOCYSTEINE-LYASE-RXN.d
EC numbers: 4.4.1.16 (selenocysteine lyase)
Source identifiers: ModelSEED rxn27103, ModelSEED rxn28983
MetaNetX MNXR177985
